MNXR107924: acetyl-CoA:deacetylcephalosporin-C O-acetyltransferase

Reaction: deacetylcephalosporin C + acetyl-CoA = cephalosporin C + CoA
Mass and charge balanced.
Compounds:
- deacetylcephalosporin C (MNXM1081; chebi:58366), C14H18N3O7S, charge -1, SMILES [NH3+][C@H](CCCC(=O)N[C@@H]1C(=O)N2C(C(=O)[O-])=C(CO)CS[C@H]12)C(=O)[O-]
- acetyl-CoA (MNXM1104266; chebi:57288), C23H34N7O17P3S, charge -4, SMILES CC(=O)SCCNC(=O)CCNC(=O)[C@H](O)C(C)(C)COP(=O)([O-])OP(=O)([O-])OC[C@H]1O[C@@H](N2C=NC3=C2N=CN=C3N)[C@H](O)[C@@H]1OP(=O)([O-])[O-]
- cephalosporin C (MNXM1321; chebi:57511), C16H20N3O8S, charge -1, SMILES CC(=O)OCC1=C(C(=O)[O-])N2C(=O)[C@@H](NC(=O)CCC[C@@H]([NH3+])C(=O)[O-])[C@H]2SC1
- CoA (MNXM727276; chebi:57287), C21H32N7O16P3S, charge -4, SMILES CC(C)(COP(=O)([O-])OP(=O)([O-])OC[C@H]1O[C@@H](N2C=NC3=C2N=CN=C3N)[C@H](O)[C@@H]1OP(=O)([O-])[O-])[C@@H](O)C(=O)NCCC(=O)NCCS
EC numbers: 2.3.1.175 (deacetylcephalosporin-C acetyltransferase)

The same reaction in each source database:
- KEGG R03064 (acetyl-CoA:deacetylcephalosporin-C O-acetyltransferase): Cephalosporin C + CoA <=> Deacetylcephalosporin C + Acetyl-CoA
- MetaCyc 2.3.1.175-RXN: acetyl-CoA + deacetylcephalosporin C => coenzyme A + cephalosporin C
- Rhea 23860: deacetylcephalosporin C + acetyl-CoA = cephalosporin C + CoA
- ModelSEED rxn02198 (acetyl-CoA:deacetylcephalosporin-C O-acetyltransferase; CPC acetylhydrolase; DAC acetyltransferase; DAC-AT; R03064; acetyl coenzyme A:DAC acetyltransferase; acetyl-CoA:DAC O-acetyltransferase; acetyl-CoA:DAC acetyltransferase; acetyl-CoA:deacetylcephalosporin-C acetyltransferase; cefG; deacetylcephalosporin C acetyltransferase; deacetylcephalosporin-C acetyltransferase): CoA + Cephalosporin C = Acetyl-CoA + Deacetylcephalosporin C
